N(6)-octanoyl-L-lysyl-[protein] + NAD(+) + H2O = 2''-O-octanoyl-ADP-D-ribose + nicotinamide + L-lysyl-[protein]
Rhea reaction RHEA:70635

Participants:
- N(6)-octanoyl-L-lysyl-[protein]: GENERIC:9928; reactive part N(6)-octanoyl-L-lysine residue (CHEBI:78809)
- NAD(+) [NAD(1−)]: CHEBI:57540; formula C21H26N7O14P2, charge -1; SMILES NC(=O)c1ccc[n+]([C@@H]2O[C@H](COP(=O)([O-])OP(=O)([O-])OC[C@H]3O[C@@H](n4cnc5c(N)ncnc54)[C@H](O)[C@@H]3O)[C@@H](O)[C@H]2O)c1
- H2O [water]: CHEBI:15377; formula H2O, charge 0; SMILES O
- 2''-O-octanoyl-ADP-D-ribose [2''-O-octanoyl-ADP-D-ribose(2−)]: CHEBI:189693; formula C23H35N5O15P2, charge -2; SMILES CCCCCCCC(=O)O[C@H]1C(O)O[C@H](COP(=O)([O-])OP(=O)([O-])OC[C@H]2O[C@@H](n3cnc4c(N)ncnc43)[C@H](O)[C@@H]2O)[C@H]1O
- nicotinamide: CHEBI:17154; formula C6H6N2O, charge 0; SMILES NC(=O)c1cccnc1
- L-lysyl-[protein]: GENERIC:9752; reactive part L-lysine residue (CHEBI:29969)
Reaction SMILES (left to right): *N[C@@H](CCCCNC(=O)CCCCCCC)C(*)=O.NC(=O)C1=CC=C[N+]([C@@H]2O[C@H](COP(=O)([O-])OP(=O)([O-])OC[C@H]3O[C@@H](N4C=NC5=C4N=CN=C5N)[C@H](O)[C@@H]3O)[C@@H](O)[C@H]2O)=C1.[H]O[H]>>CCCCCCCC(=O)O[C@H]1C(O)O[C@H](COP(=O)([O-])OP(=O)([O-])OC[C@H]2O[C@@H](N3/C=N\C4=C(N)N=CN=C43)[C@H](O)[C@@H]2O)[C@H]1O.NC(=O)C1=CC=CN=C1.*N[C@@H](CCCC[NH3+])C(*)=O
Status: approved, chemically balanced.
Gene Ontology function: GO:0141218 NAD-dependent protein lysine deacylase activity
Specific form of: N(6)-acyl-L-lysyl-[protein] + NAD(+) + H2O = 2''-O-acyl-ADP-D-ribose + nicotinamide + L-lysyl-[protein] (RHEA:54172)

Literature: PMID:24052263
